Vitamin B12 (cobalamin) biosynthesis in Acetobacter pomorum
Subsystem of Ankrah2021 - Genome scale metabolic model of Drosophila gut microbe Acetobacter pomorum (BioModels MODEL2002040003), a genome-scale metabolic model of Acetobacter pomorum. It holds 33 reactions and 22 genes.

reaction | equation | compartment | EC | gene rule | PMID
Precorrin-2 C20-methyltransferase | S-Adenosyl-L-methionine + dihydrosirohydrochlorin -> S-Adenosyl-L-homocysteine + H+ + Precorrin 3 A | cytoplasm | 2.1.1.130 | ApDm4_0134 | -
PRE3A | H+ + 0.5 O2 + Precorrin 3 A -> Precorrin 3B | cytoplasm | 1.14.13.83 | ApDm4_0136 | -
Precorrin-3B C17-methyltransferase | S-Adenosyl-L-methionine + Precorrin 3B -> S-Adenosyl-L-homocysteine + 3 H+ + Precorrin 4 | cytoplasm | 2.1.1.131 | ApDm4_0133 or ApDm4_0130 | -
Precorrin-4 C11-methyltransferase | S-Adenosyl-L-methionine + Precorrin 4 -> S-Adenosyl-L-homocysteine + H+ + Precorrin 5 | cytoplasm | 2.1.1.133 | ApDm4_0129 | -
Precorrin 5 <=> Precorrin 6X | S-Adenosyl-L-methionine + H2O + Precorrin 5 -> Acetate + S-Adenosyl-L-homocysteine + H+ + Precorrin 6A | cytoplasm | 2.1.1.152 | - | -
Precorrin-6A reductase | H+ + NADPH + Precorrin 6A -> NADP+ + Precorrin 6B | cytoplasm | 1.3.1.54 | ApDm4_0132 | -
Precorrin-6Y C5,15-methyltransferase (decarboxylating) | 2 S-Adenosyl-L-methionine + Precorrin 6B -> 2 S-Adenosyl-L-homocysteine + CO2 + 2 H+ + Precorrin 8 | cytoplasm | 2.1.1.132 | ApDm4_0131 | -
Precorrin-8X methylmutase | H+ + Precorrin 8 -> Hydrogenobyrinate | cytoplasm | 5.4.99.61 | ApDm4_0135 | -
Hydrogenobyrinate  <=> Hydrogenobyrinate a,c diamide | 2 ATP + 2 L-Glutamine + H2O + Hydrogenobyrinate -> 2 ADP + 2 L-Glutamate + 2 H+ + Hydrogenobyrinate a,c diamide + Diphosphate | cytoplasm | 6.3.5.9 | ApDm4_1434 | -
Cobaltochelatase | ATP + Co2+ + H2O + Hydrogenobyrinate a,c diamide -> ADP + Cob(II)yrinate a,c diamide + 2 H+ + Phosphate | cytoplasm | 6.6.1.2 | ApDm4_0708 and ApDm4_0709 | -
Cob(II)yrinic acid a,c-diamide reductase | 2 Cob(II)yrinate a,c diamide + Reduced FMN -> 2 Cob(I)yrinate a,c diamide + FMN + 2 H+ | cytoplasm | 1.16.8.1 | ApDm4_1430 | -
Cob(I)yrinic acid a,c-diamide adenosyltransferase | ATP + Cob(I)yrinate a,c diamide + H+ -> Adenosyl cobyrinate diamide + Inorganic triphosphate | cytoplasm | 2.5.1.17 | ApDm4_1432 | -
Adenosylcobyric acid synthase (glutamine-hydrolysing) | Adenosyl cobyrinate diamide + 4 ATP + 4 L-Glutamine + 4 H2O -> Adenosyl-cobyric acid + 4 ADP + 4 L-Glutamate + 4 H+ + 4 Phosphate | cytoplasm | 6.3.5.10 | ApDm4_1431 | -
Adenosylcobinamide-phosphate synthase | Adenosyl-cobyric acid + 1-Aminopropan-2-ol + ATP -> Adenosyl cobinamide + ADP + H+ + Phosphate | cytoplasm | 6.3.1.10 | ApDm4_1429 | -
Cobinamide adenyltransferase | ATP + Cobinamide + H+ <-> Adenosyl cobinamide + Inorganic triphosphate | cytoplasm | 2.5.1.17 | ApDm4_1432 | -
Adenosyl cobinamide kinase | Adenosyl cobinamide + ATP -> Adenosyl cobinamide phosphate + ADP + H+ | cytoplasm | 2.7.1.156 | ApDm4_1425 | -
Adenosyl cobinamide phosphate guanyltransferase | Adenosyl cobinamide phosphate + GTP + H+ -> Adenosine-GDP-cobinamide + Diphosphate | cytoplasm | 2.7.7.62 | ApDm4_1425 | -
Adenosylcobalamin 5'-phosphate synthase | Adenosine-GDP-cobinamide + N1-(alpha-D-ribosyl)-5,6-dimethylbenzimidazole -> Adenosylcobalamin + GMP + H+ | cytoplasm | 2.7.8.26 | ApDm4_1427 | -
Cob(I)alamin adenosyltransferase | ATP + Cob(I)alamin + H+ <-> Adenosylcobalamin + Inorganic triphosphate | cytoplasm | 2.5.1.17 | ApDm4_1432 | -
Adenosylcobinamide-phosphate synthase | Adenosyl-cobyric acid + D-1-Aminopropan-2-ol O-phosphate + ATP -> Adenosyl cobinamide phosphate + ADP + H+ + Phosphate | cytoplasm | 6.3.1.10 | ApDm4_1429 | -
Sirohydrochlorin cobaltochelatase | Co2+ + dihydrosirohydrochlorin -> Cobalt-precorrin-2 + 2 H+ | cytoplasm | 4.99.1.3 | - | -
Precorrin-2 C20-methyltransferase | S-Adenosyl-L-methionine + Cobalt-precorrin-2 -> S-Adenosyl-L-homocysteine + Cobalt-precorrin 3 + H+ | cytoplasm | 2.1.1.151 | ApDm4_0134 | -
Precorrin-3B C17-methyltransferase | S-Adenosyl-L-methionine + Cobalt-precorrin 3 -> S-Adenosyl-L-homocysteine + Cobalt-precorrin 4 | cytoplasm | 2.1.1.131 | ApDm4_0133 or ApDm4_0130 | -
Precorrin-4 C11-methyltransferase | S-Adenosyl-L-methionine + Cobalt-precorrin 4 -> S-Adenosyl-L-homocysteine + Cobalt-precorrin 5 + 2 H+ | cytoplasm | 2.1.1.271 | ApDm4_0129 | -
Precorrin-5 C1-methyltransferase | S-Adenosyl-L-methionine + Cobalt-precorrin 5 + H2O -> Acetaldehyde + S-Adenosyl-L-homocysteine + Cobalt-precorrin 6 + H+ | cytoplasm | 3.7.1.12, 2.1.1.195 | ApDm4_0130 and ApDm4_0128 | -
Precorrin-6A reductase | Cobalt-precorrin 6 + H+ + NADPH -> Cobalt-dihydro-precorrin 6 + NADP+ | cytoplasm | 1.3.1.106 | ApDm4_0132 | -
Precorrin-6Y C5,15-methyltransferase (decarboxylating) | S-Adenosyl-L-methionine + Cobalt-dihydro-precorrin 6 -> S-Adenosyl-L-homocysteine + CO2 + Cobalt-precorrin-7 + H+ | cytoplasm | 2.1.1.196 | ApDm4_0131 | -
CPC7MT | S-Adenosyl-L-methionine + Cobalt-precorrin-7 -> S-Adenosyl-L-homocysteine + Cobalt-precorrin 8 | cytoplasm | 2.1.1.289 | ApDm4_0131 | -
Precorrin-8X methylmutase | Cobalt-precorrin 8 -> Cobyrinate | cytoplasm | 5.4.99.60 | ApDm4_0135 | -
Cob(II)yrinate a,c-diamide synthase (glutamine-hydrolysing) | 2 ATP + Cobyrinate + 2 L-Glutamine + 2 H2O -> 2 ADP + Cob(II)yrinate a,c diamide + 2 L-Glutamate + 2 H+ + 2 Phosphate | cytoplasm | 6.3.5.11 | ApDm4_1434 | -
THRPD | H+ + L-Threonine O-3-phosphate -> D-1-Aminopropan-2-ol O-phosphate + CO2 | cytoplasm | 4.1.1.81 | ApDm4_1428 | -
Nicotinate-nucleotide dimethylbenzimidazole phosphoribosyltransferase | 5,6-Dimethylbenzimidazole + Nicotinate D-ribonucleotide -> N1-(5-Phospho-alpha-D-ribosyl)-5,6-dimethylbenzimidazole + H+ + Nicotinate | cytoplasm | 2.4.2.21 | ApDm4_1426 | -
Alpha-ribazole 5-phosphate phosphatase | N1-(5-Phospho-alpha-D-ribosyl)-5,6-dimethylbenzimidazole + H2O -> Phosphate + N1-(alpha-D-ribosyl)-5,6-dimethylbenzimidazole | cytoplasm | 3.1.3.73 | ApDm4_1988 or ApDm4_1433 | -

Genes: ApDm4_0134, ApDm4_0136, ApDm4_0133, ApDm4_0130, ApDm4_0129, ApDm4_0132, ApDm4_0131, ApDm4_0135, ApDm4_1434, ApDm4_0708, ApDm4_0709, ApDm4_0128, ApDm4_1430, ApDm4_1432, ApDm4_1431, ApDm4_1429, ApDm4_1428, ApDm4_1425, ApDm4_1426, ApDm4_1988, ApDm4_1433, ApDm4_1427